Peptidoglycan biosynthesis in Yersinia enterocolitica serotype O:8 / biotype 1B (strain NCTC 13174 / 8081)

Class: Cell wall biogenesis

Member: Phospho-N-acetylmuramoyl-pentapeptide-transferase, gene mraY (YE0669), UniProt A1JJJ0, EC 2.7.8.13
  UDP-N-acetyl-alpha-D-muramoyl-L-alanyl-gamma-D-glutamyl-meso-2,6-diaminopimeloyl-D-alanyl-D-alanine + di-trans,octa-cis-undecaprenyl phosphate = di-trans,octa-cis-undecaprenyl diphospho-N-acetyl-alpha-D-muramoyl-L-alanyl-D-glutamyl-meso-2,6-diaminopimeloyl-D-alanyl-D-alanine + UMP [RHEA:28386]
  Cofactors: Mg(2+)
  Location: Cell inner membrane; Multi-pass membrane protein
  Evidence for the pathway: by sequence model
Member: Biosynthetic peptidoglycan transglycosylase, gene mtgA (YE3731), UniProt A1JR77, EC 2.4.99.28
  [GlcNAc-(1->4)-Mur2Ac(oyl-L-Ala-gamma-D-Glu-L-Lys-D-Ala-D-Ala)](n)-di-trans,octa-cis-undecaprenyl diphosphate + beta-D-GlcNAc-(1->4)-Mur2Ac(oyl-L-Ala-gamma-D-Glu-L-Lys-D-Ala-D-Ala)-di-trans,octa-cis-undecaprenyl diphosphate = [GlcNAc-(1->4)-Mur2Ac(oyl-L-Ala-gamma-D-Glu-L-Lys-D-Ala-D-Ala)](n+1)-di-trans,octa-cis-undecaprenyl diphosphate + di-trans,octa-cis-undecaprenyl diphosphate + H(+) [RHEA:23708]
  Location: Cell inner membrane; Single-pass membrane protein
  Evidence for the pathway: by sequence model
Member: UDP-N-acetylglucosamine 1-carboxyvinyltransferase, gene murA (YE3746), UniProt A1JRA1, EC 2.5.1.7
  phosphoenolpyruvate + UDP-N-acetyl-alpha-D-glucosamine = UDP-N-acetyl-3-O-(1-carboxyvinyl)-alpha-D-glucosamine + phosphate [RHEA:18681]
  Location: Cytoplasm
  Function: Cell wall formation. Adds enolpyruvyl to UDP-N-acetylglucosamine.
  Evidence for the pathway: by sequence model
Member: UDP-N-acetylmuramate--L-alanine ligase, gene murC (YE0673), UniProt A1JJJ4, EC 6.3.2.8
  UDP-N-acetyl-alpha-D-muramate + L-alanine + ATP = UDP-N-acetyl-alpha-D-muramoyl-L-alanine + ADP + phosphate + H(+) [RHEA:23372]
  Location: Cytoplasm
  Function: Cell wall formation.
  Evidence for the pathway: by sequence model
Member: UDP-N-acetylglucosamine--N-acetylmuramyl-(pentapeptide) pyrophosphoryl-undecaprenol N-acetylglucosamine transferase, gene murG (YE0672), UniProt A1JJJ3, EC 2.4.1.227
  di-trans,octa-cis-undecaprenyl diphospho-N-acetyl-alpha-D-muramoyl-L-alanyl-D-glutamyl-meso-2,6-diaminopimeloyl-D-alanyl-D-alanine + UDP-N-acetyl-alpha-D-glucosamine = di-trans,octa-cis-undecaprenyl diphospho-[N-acetyl-alpha-D-glucosaminyl-(1->4)]-N-acetyl-alpha-D-muramoyl-L-alanyl-D-glutamyl-meso-2,6-diaminopimeloyl-D-alanyl-D-alanine + UDP + H(+) [RHEA:31227]
  Location: Cell inner membrane; Peripheral membrane protein; Cytoplasmic side
  Function: Cell wall formation. Catalyzes the transfer of a GlcNAc subunit on undecaprenyl-pyrophosphoryl-MurNAc-pentapeptide (lipid intermediate I) to form undecaprenyl-pyrophosphoryl-MurNAc-(pentapeptide)GlcNAc (lipid intermediate II).
  Evidence for the pathway: by sequence model
Member: Glutamate racemase, gene murI (YE0140), UniProt A1JI42, EC 5.1.1.3
  L-glutamate = D-glutamate [RHEA:12813]
  Evidence for the pathway: by sequence model
